Possible Homo sapiens genes, matched automatically to the figure's text: TLR1, TLR2, TLR4, TLR6, TIRAP, TLR7, TOLLIP, TLR9, MYD88, IRF3, IRAK1, TRAF6

Paper: PMC2856775
Pathway figure: Convergence of Pathways in TLR and IL-1R SignalingUpon activation, the IL-1 receptor dimerized with the IL-1 receptor accessory protein
